An enzyme

This enzyme is 2-hydroxy-3-oxopropanoyl-[acyl-carrier-protein] 3-hydroxylase.
EC 1.2.99.11
Also called: fkbI (gene name); asm15 (gene name); zmaE (gene name)

Orthologs
2-hydroxy-3-oxopropanoyl-[acyl-carrier-protein] 3-hydroxylase (asm15, fkbI, K16026)
